Curated chemical-gene interactions, Comparative Toxicogenomics Database
Organism: Bos taurus

The compound results in decreased activity of protein:
- P4HB (PMID 16097806)

The compound affects the metabolism of protein:
- PAEP (PMID 17226935)

Compound: 4-oxo-2-nonenal (MeSH C403894)
